Causal activity model. Organism: Danio rerio.

1. activity of cdk5 [PMID 28986398]
   is causally upstream of or within type B pancreatic cell differentiation [PMID 28986398]

Gene products: cdk5

Model: ZDB-PUB-171008-2